Compound: Profluralin
KEGG compound C19065

## Properties
  Formula: C14H16F3N3O4
  Exact mass: 347.1093
  Mol weight: 347.29

## Classification
  Pesticides > Obsolete pesticides > Herbicides > Dinitroaniline herbicides

## Cross-references
  CAS: 26399-36-0
  PubChem: 124489737
